L-leucine biosynthesis in Staphylococcus aureus (strain JH1)

Class: Amino-acid biosynthesis

Sub-pathway: L-leucine from 3-methyl-2-oxobutanoate
Step 1 of 4: 2-isopropylmalate synthase, gene leuA (SaurJH1_2131), UniProt A6U3E2, EC 2.3.3.13
  3-methyl-2-oxobutanoate + acetyl-CoA + H2O = (2S)-2-isopropylmalate + CoA + H(+) [RHEA:21524]
  Cofactors: Mn(2+)
  Location: Cytoplasm
  Evidence for the pathway: by sequence model
Step 2 of 4: 3-isopropylmalate dehydratase large subunit, gene leuC (SaurJH1_2133), UniProt A6U3E4, EC 4.2.1.33
  (2R,3S)-3-isopropylmalate = (2S)-2-isopropylmalate [RHEA:32287]
  Cofactors: [4Fe-4S] cluster
  Evidence for the pathway: by sequence model
Step 2 of 4: 3-isopropylmalate dehydratase small subunit, gene leuD (SaurJH1_2134), UniProt A6U3E5, EC 4.2.1.33
  (2R,3S)-3-isopropylmalate = (2S)-2-isopropylmalate [RHEA:32287]
  Evidence for the pathway: by sequence model
